ZNHIT6 (Homo sapiens): relations recorded in Comparative Toxicogenomics Database

ZNHIT6 is affected by 17beta-estradiol [PMID 31614463]; 2,3,7,8-tetrachlorodibenzodioxine [PMID 29704546]; CH-223191 [PMID 29704546]; FR900359 [PMID 37730182]; aflatoxin B1 [PMID 27153756]; all-trans-retinoic acid [PMID 33167477]; benzo[a]pyrene [PMID 27901495]; caffeine [PMID 35688186]; cisplatin [PMID 27392435, 27594783]; coumarin [PMID 35688186]; cyclosporin A [PMID 20106945, 27989131]; doxorubicin [PMID 29803840]; ethyl methanesulfonate [PMID 23649840]; formaldehyde [PMID 23649840]; hydrogen peroxide [PMID 18951874]; indometacin [PMID 16984733]; leflunomide [PMID 28988120]; methyl methanesulfonate [PMID 23649840]; paracetamol [PMID 21420995, 22230336, 26690555, 33387578]; sunitinib [PMID 31533062]; temozolomide [PMID 31758290]; valproic acid [PMID 25979313, 29154799].